Pathway figure: Chronic obstructive pulmonary disease candidate gene prioritization based on metabolic networks and functional information
Paper: Chronic obstructive pulmonary disease candidate gene prioritization based on metabolic networks and functional information. Xinyan Wang, et al. PLoS One. 2017;12(9):e0184299. PMC5584748, F3
Candidate Homo sapiens genes, from OCR of the figure and alias matching: CYP1A1, CYP1A2, CYP2A6, CYP2C9, CYP2B6, CYP2C18, CYP2C8, CYP3A5, LRAT, CYP3A4, CYP3A7-CYP3A51P, CYP3A7, DHRS9

Caption: Nodes with red name contain top 100 genes, whose ranks are listed in the right table. Nodes with purple border contain COPD-disease genes.
